Ubiquinone biosynthesis, O2-independent, prokaryotes, chorismate (+ polyprenyl-PP) => ubiquinol
KEGG module M00989
Type: Pathway module

## Reaction steps
Step 1: Chorismate => 4-Hydroxybenzoate. 4-Hydroxybenzoate + Pyruvate <=> Chorismate (R01302, EC 4.1.3.40); catalysed by chorismate lyase (ubiC, K03181), chorismate lyase / 3-hydroxybenzoate synthase (xanB2, K18240). Genes: E. coli ubiC.
Step 2: 4-Hydroxybenzoate + all-trans-Polyprenyl diphosphate => 4-Hydroxy-3-polyprenylbenzoate. all-trans-Polyprenyl diphosphate + 4-Hydroxybenzoate <=> 4-Hydroxy-3-polyprenylbenzoate + Diphosphate (R05000, EC 2.5.1.39); catalysed by 4-hydroxybenzoate polyprenyltransferase (ubiA, K03179). Genes: E. coli ubiA.
Step 3: 4-Hydroxy-3-polyprenylbenzoate => 2-Polyprenylphenol. 2-Polyprenylphenol + CO2 <=> 4-Hydroxy-3-polyprenylbenzoate (R04985, EC 4.1.1.98); catalysed by 4-hydroxy-3-polyprenylbenzoate decarboxylase (ubiD, K03182), flavin prenyltransferase (ubiX, bsdB, K03186). Genes: budding yeast PAD1; E. coli ubiD, ubiX.
Step 4: 2-Polyprenylphenol => 2-Polyprenyl-6-hydroxyphenol. 2-Polyprenylphenol + Prephenate + Acceptor <=> 2-Polyprenyl-6-hydroxyphenol + Phenylpyruvate + CO2 + Reduced acceptor (R13439, EC 1.97.1.15); catalysed by 2-(all-trans-polyprenyl)phenol 6-hydroxylase (prephenate) UbiU (ubiU, K24844), 2-(all-trans-polyprenyl)phenol 6-hydroxylase (prephenate) UbiV (ubiV, K24845). Genes: E. coli ubiU, ubiV.
Step 5: 2-Polyprenyl-6-hydroxyphenol => 2-Polyprenyl-6-methoxyphenol. 2-Polyprenyl-6-hydroxyphenol + S-Adenosyl-L-methionine <=> 2-Polyprenyl-6-methoxyphenol + S-Adenosyl-L-homocysteine (R08769, EC 2.1.1.222); catalysed by 2-polyprenyl-6-hydroxyphenyl methylase / 3-demethylubiquinone-9 3-methyltransferase (ubiG, K00568). Genes: E. coli ubiG.
Step 6: 2-Polyprenyl-6-methoxyphenol => 2-Methoxy-6-all-trans-polyprenyl-1,4-benzoquinol. 2-Polyprenyl-6-methoxyphenol + Prephenate + Acceptor <=> 2-Methoxy-6-all-trans-polyprenyl-1,4-benzoquinol + Phenylpyruvate + CO2 + Reduced acceptor (R13440, EC 1.97.1.15); catalysed by 2-(all-trans-polyprenyl)phenol 6-hydroxylase (prephenate) UbiU (ubiU, K24844), 2-(all-trans-polyprenyl)phenol 6-hydroxylase (prephenate) UbiV (ubiV, K24845). Genes: E. coli ubiU, ubiV.
Step 7: 2-Methoxy-6-all-trans-polyprenyl-1,4-benzoquinol => 5-Methoxy-2-methyl-3-(all-trans-polyprenyl)benzene-1,4-diol. S-Adenosyl-L-methionine + 2-Methoxy-6-all-trans-polyprenyl-1,4-benzoquinol <=> S-Adenosyl-L-homocysteine + 5-Methoxy-2-methyl-3-(all-trans-polyprenyl)benzene-1,4-diol (R09737, EC 2.1.1.201); catalysed by demethylmenaquinone methyltransferase / 2-methoxy-6-polyprenyl-1,4-benzoquinol methylase (ubiE, K03183). Genes: E. coli ubiE.
Step 8: 5-Methoxy-2-methyl-3-(all-trans-polyprenyl)benzene-1,4-diol => 3-Demethylubiquinol. 5-Methoxy-2-methyl-3-(all-trans-polyprenyl)benzene-1,4-diol + Prephenate + Acceptor <=> 3-Demethylubiquinol + Phenylpyruvate + CO2 + Reduced acceptor (R13441, EC 1.97.1.15); catalysed by 2-(all-trans-polyprenyl)phenol 6-hydroxylase (prephenate) UbiU (ubiU, K24844), 2-(all-trans-polyprenyl)phenol 6-hydroxylase (prephenate) UbiV (ubiV, K24845). Genes: E. coli ubiU, ubiV.
Step 9: 3-Demethylubiquinol => Ubiquinol. S-Adenosyl-L-methionine + 3-Demethylubiquinol <=> S-Adenosyl-L-homocysteine + Ubiquinol (R12657, EC 2.1.1.64); catalysed by 2-polyprenyl-6-hydroxyphenyl methylase / 3-demethylubiquinone-9 3-methyltransferase (ubiG, K00568). Genes: E. coli ubiG.

## Required orthologs, block by block
Step 1: chorismate lyase (ubiC, K03181) or chorismate lyase / 3-hydroxybenzoate synthase (xanB2, K18240)
Step 2: 4-hydroxybenzoate polyprenyltransferase (ubiA, K03179)
Step 3: complex of 4-hydroxy-3-polyprenylbenzoate decarboxylase (ubiD, K03182) + flavin prenyltransferase (ubiX, bsdB, K03186)
Step 4: complex of 2-(all-trans-polyprenyl)phenol 6-hydroxylase (prephenate) UbiU (ubiU, K24844) + 2-(all-trans-polyprenyl)phenol 6-hydroxylase (prephenate) UbiV (ubiV, K24845) + 2-(all-trans-polyprenyl)phenol 6-hydroxylase (prephenate) accessory factor UbiT (ubiT, K24843)
Step 5: 2-polyprenyl-6-hydroxyphenyl methylase / 3-demethylubiquinone-9 3-methyltransferase (ubiG, K00568)
Step 6: demethylmenaquinone methyltransferase / 2-methoxy-6-polyprenyl-1,4-benzoquinol methylase (ubiE, K03183)

## Logical definition
(K03181,K18240) K03179 (K03182+K03186) (K24844+K24845+K24843) K00568 K03183

## Pathways
* Ubiquinone and other terpenoid-quinone biosynthesis (map00130)
* Metabolic pathways (map01100)
* Biosynthesis of secondary metabolites (map01110)
* Biosynthesis of cofactors (map01240)
